Subunit: CENPE
Organism: Homo sapiens

Complexes listed under this subunit:
- CLASP2 x4, CENPE x4 [PDB; PDB:8whl]
- CENPE, SPAG5, KNSTRN [KEGG-MEDICUS]
- CENPE x2 [PDB; PDB:8owi, PDB:1t5c, PDB:6m4i]
- HT_SC_Cluster226: CENPE, TRIP11, GNPNAT1 [Compleat]